adrenic acid
Mus musculus, Comparative Toxicogenomics Database, MeSH C011395

Interactions in context:
- [TP53 protein mutant form results in increased susceptibility to Niclosamide] which results in increased abundance of adrenic acid (PMID 30258081)

Effects on cell and tissue processes:
- [3,4,5,3',4'-pentachlorobiphenyl affects fatty acid metabolic process] which results in decreased abundance of adrenic acid, in Liver (PMID 39197524)
- [Glyphosate affects fatty acid metabolic process] which results in decreased abundance of adrenic acid, in Testis (PMID 37087751)
- [Palm Oil affects fatty acid metabolic process] which results in decreased abundance of adrenic acid, in Liver (PMID 39197524)
- [Palm Oil analog affects fatty acid metabolic process] which results in decreased abundance of adrenic acid, in Liver (PMID 39197524)
